Cyp2b19, cytochrome P450, family 2, subfamily b, polypeptide 19 (Mus musculus)

Lipid-related gene in the LIPID MAPS Proteome Database (LMP002940). Gene ID 13090. UniProt O55071.

Synonyms: -
Alternate names: cytochrome P450 2B19; CYPIIB19; cytochrome P450, 2b19; Cytochrome P450 2B19 (CYPIIB19)
Map Location: 7 A3 7 15.44 cM
EC Number: 1.14.14.1
Domains: Cytochrome P450; Cytochrome P450, E-class, group I; Cytochrome P450, E-class, group I, CYP2B-like; Cytochrome P450, conserved site